Category: Natural cytotoxicity receptor (NCR)
Organism: Homo sapiens
Source: UniProt family, family

Members (3):
NCR1, NCR2, NCR3